Organism: Homo sapiens
EC: 2.7.11.17
Location: Nucleus; Cytoplasm
General function: Involved in protein kinase activity
Specific function: Calcium/calmodulin-dependent protein kinase that belongs to a proposed calcium-triggered signaling cascade involved in a number of cellular processes. Phosphorylates CAMK1, CAMK1D, CAMK1G and CAMK4. Involved in regulating cell apoptosis. Promotes cell survival by phosphorylating AKT1/PKB that inhibits pro-apoptotic BAD/Bcl2-antagonist of cell death
Domains: Pkinase (PF00069)

## Associated metabolites
Calcium; Adenosine triphosphate; ADP

## Gene Ontology
Function: adenyl ribonucleotide binding; protein serine/threonine kinase activity; protein kinase activity; atp binding; binding; adenyl nucleotide binding; purine nucleoside binding; nucleoside binding; kinase activity; transferase activity, transferring phosphorus-containing groups; transferase activity; catalytic activity
Process: cellular metabolic process; phosphorus metabolic process; phosphate metabolic process; phosphorylation; metabolic process; protein amino acid phosphorylation

## References
PMID 15489334, PMID 18669648, PMID 18691976, PMID 19369195, PMID 11230166, PMID 17344846, PMID 12935886

Protein: Calcium/calmodulin-dependent protein kinase kinase 1 (gene CAMKK1, UniProt Q8N5S9, HMDBP01316, locus 17p13.2); also called CaM-KK 1, CaM-KK alpha, CaM-kinase IV kinase, CaM-kinase kinase 1, CaM-kinase kinase alpha, CaMKK 1, CaMKK alpha, Calcium/calmodulin-dependent protein kinase kinase alpha